EC 3.6.1.56: 2-hydroxy-dATP diphosphatase (BRENDA) (part 2 of 2)
Reaction: 2-hydroxy-dATP + H2O = 2-hydroxy-dAMP + diphosphate

Narwal, M.; Jemth, A.S.; Gustafsson, R.; Almloef, I.; Warpman Berglund, U.; Helleday, T.; Stenmark, P. Crystal structures and inhibitor interactions of mouse and dog MTH1 reveal species-specific differences in affinity (2018), Biochemistry, 57, 593-603 .
Organisms: Canis lupus familiaris, Homo sapiens, Mus musculus
Protein: NUDT1 (F1P963) [Canis lupus familiaris]; NUDT1 (P36639) [Homo sapiens]; Nudt1 (P53368) [Mus musculus]
Substrates and products: 2-hydroxy-ATP + H2O -> 2-hydroxy-AMP + diphosphate [Mus musculus, Homo sapiens, Canis lupus familiaris]; 2-hydroxy-dATP + H2O -> 2-hydroxy-dAMP + diphosphate [Mus musculus, Homo sapiens, Canis lupus familiaris]; 8-oxo-dATP + H2O -> 8-oxo-dAMP + diphosphate [Mus musculus, Homo sapiens, Canis lupus familiaris]; 8-oxo-dGTP + H2O -> 8-oxo-dGMP + diphosphate [Mus musculus, Homo sapiens, Canis lupus familiaris]; dGTP + H2O -> dGMP + diphosphate [Mus musculus, Homo sapiens, Canis lupus familiaris]
Inhibitors (-): N4-cyclopropyl-6-(2,3-dichlorophenyl)pyrimidine-2,4-diamine (i.e. TH588) [Canis lupus familiaris, Homo sapiens, Mus musculus]; TH1579 [Canis lupus familiaris, Homo sapiens, Mus musculus]
IC50: 0.0000022 mM for TH1579 (wild type enzyme, at pH 8.0 and 22°C) [Homo sapiens]; 0.0000039 mM for TH1579 (wild type enzyme, at pH 8.0 and 22°C) [Canis lupus familiaris]; 0.000004 mM for N4-cyclopropyl-6-(2,3-dichlorophenyl)pyrimidine-2,4-diamine (wild type enzyme, at pH 8.0 and 22°C) [Canis lupus familiaris]; 0.0000068 mM for N4-cyclopropyl-6-(2,3-dichlorophenyl)pyrimidine-2,4-diamine (wild type enzyme, at pH 8.0 and 22°C) [Homo sapiens]; 0.0000225 mM for N4-cyclopropyl-6-(2,3-dichlorophenyl)pyrimidine-2,4-diamine (mutant enzyme M116L, at pH 8.0 and 22°C) [Homo sapiens]; 0.000032 mM for N4-cyclopropyl-6-(2,3-dichlorophenyl)pyrimidine-2,4-diamine (mutant enzyme L116M, at pH 8.0 and 22°C) [Mus musculus]; 0.000132 mM for TH1579 (wild type enzyme, at pH 8.0 and 22°C) [Mus musculus]; 0.000138 mM for N4-cyclopropyl-6-(2,3-dichlorophenyl)pyrimidine-2,4-diamine (wild type enzyme, at pH 8.0 and 22°C) [Mus musculus]
Variants: L116M (the mutation causes a considerable drop in activity with dGTP compared to the wild type enzyme) [Mus musculus]; M116L (the mutation causes a considerable drop in activity with dGTP compared to the wild type enzyme) [Homo sapiens]
Crystal structure: in complex with inhibitor TH588, sitting drop vapor diffusion method, using 200 mM potassium thiocyanate and 20% (w/v) PEG 3350. In complex with substrate 8-oxo-dGTP, sitting drop vapor diffusion method, using 200 mM ammonium nitrate, 34% (w/v) PEG 3350, and 10 mM copper(II) chloride dihydrate [Mus musculus]; sitting drop vapor diffusion method, using 100 mM sodium acetate (pH 3.5), 200 mM Li2SO4, 0.5% (w/v) noctyl beta-D-glucoside, and 34% (w/v) PEG 6000 [Canis lupus familiaris]
Cloning: expressed in Escherichia coli BL21(DE3) cells [Mus musculus, Canis lupus familiaris]
Purification: HisTrap column chromatography and Superdex 75 gel filtration [Mus musculus, Canis lupus familiaris]
Names used: MTH1 [Mus musculus, Homo sapiens, Canis lupus familiaris]; MutT homologue 1 [Mus musculus, Homo sapiens, Canis lupus familiaris]

Kumar, A.; Kawamura, T.; Kawatani, M.; Osada, H.; Zhang, K. Identification and structure-activity relationship of purine derivatives as novel MTH1 inhibitors (2017), Chem. Biol. Drug Des., 89, 862-869 .
Organisms: Homo sapiens
Protein: NUDT1 (P36639)
Natural substrates and products: 2-hydroxy-dATP + H2O -> 2-hydroxy-dAMP + diphosphate; 8-oxo-dGTP + H2O -> 8-oxo-dGMP + diphosphate
Inhibitors (-): (2Z)-2-methyl-4-[(9H-purin-6-yl)amino]but-2-en-1-ol; 2-chloro-6-(1,3,3-trimethyl-6-azabicyclo[3.2.1]octan-6-yl)-9H-purine; 2-[2-[(6-methoxy-3-methyl-1H-pyrazolo[3,4-b]quinolin-4-yl)amino]ethoxy]ethanol (i.e. SCH-51344); 6-(1,3,3-trimethyl-6-azabicyclo[3.2.1]octan-6-yl)-9H-purine; 6-(2,3-dichlorophenyl)-N4-methylpyrimidine-2,4-diamine (i.e. TH287); N-(2-phenylethyl)-9H-purin-6-amine; N-[(2H-1,3-benzodioxol-5-yl)methyl]-9H-purin-6-amine; N-[(furan-2-yl)methyl]-9-methyl-9H-purin-6-amine; N-[(furan-2-yl)methyl]-9H-purin-6-amine; N-[3-[(propan-2-yl)oxy]propyl]-9H-purin-6-amine (NPD15095, competitive inhibition); N6-(2-methoxyethyl)-9H-purine-2,6-diamine; N6-(2-phenylethyl)-9H-purine-2,6-diamine; N6-benzyl-9H-purine-2,6-diamine; N6-[2-(3,4-dimethoxyphenyl)ethyl]-9H-purine-2,6-diamine; N6-[3-[(propan-2-yl)oxy]propyl]-9H-purine-2,6-diamine
IC50: 0.00021 mM for 6-(1,3,3-trimethyl-6-azabicyclo[3.2.1]octan-6-yl)-9H-purine (with 8-oxo-dGTP as substrate, at pH 7.5, temperature not specified in the publication); 0.00023 mM for 2-chloro-6-(1,3,3-trimethyl-6-azabicyclo[3.2.1]octan-6-yl)-9H-purine (with 8-oxo-dGTP as substrate, at pH 7.5, temperature not specified in the publication); 0.00029 mM for N6-(2-phenylethyl)-9H-purine-2,6-diamine (with 8-oxo-dGTP as substrate, at pH 7.5, temperature not specified in the publication); 0.00035 mM for 2-chloro-6-(1,3,3-trimethyl-6-azabicyclo[3.2.1]octan-6-yl)-9H-purine (with 2-hydroxy-dATP as substrate, at pH 7.5, temperature not specified in the publication); 0.00038 mM for 6-(1,3,3-trimethyl-6-azabicyclo[3.2.1]octan-6-yl)-9H-purine (with 2-hydroxy-dATP as substrate, at pH 7.5, temperature not specified in the publication); 0.00042 mM for N6-[2-(3,4-dimethoxyphenyl)ethyl]-9H-purine-2,6-diamine (with 2-hydroxy-dATP as substrate, at pH 7.5, temperature not specified in the publication); 0.0005 mM for N6-(2-phenylethyl)-9H-purine-2,6-diamine (with 2-hydroxy-dATP as substrate, at pH 7.5, temperature not specified in the publication); 0.00063 mM for N6-benzyl-9H-purine-2,6-diamine (with 8-oxo-dGTP as substrate, at pH 7.5, temperature not specified in the publication); 0.00113 mM for N6-benzyl-9H-purine-2,6-diamine (with 2-hydroxy-dATP as substrate, at pH 7.5, temperature not specified in the publication); 0.0019 mM for N6-[3-[(propan-2-yl)oxy]propyl]-9H-purine-2,6-diamine (with 8-oxo-dGTP as substrate, at pH 7.5, temperature not specified in the publication); 0.0028 mM for N6-[3-[(propan-2-yl)oxy]propyl]-9H-purine-2,6-diamine (with 2-hydroxy-dATP as substrate, at pH 7.5, temperature not specified in the publication); 0.0028 mM for N-(2-phenylethyl)-9H-purin-6-amine (with 8-oxo-dGTP as substrate, at pH 7.5, temperature not specified in the publication); 0.00333 mM for N-[3-[(propan-2-yl)oxy]propyl]-9H-purin-6-amine (with 8-oxo-dGTP as substrate, at pH 7.5, temperature not specified in the publication); 0.0039 mM for N-(2-phenylethyl)-9H-purin-6-amine (with 2-hydroxy-dATP as substrate, at pH 7.5, temperature not specified in the publication); 0.0048 mM for N6-(2-methoxyethyl)-9H-purine-2,6-diamine (with 8-oxo-dGTP as substrate, at pH 7.5, temperature not specified in the publication); 0.0067 mM for N-[3-[(propan-2-yl)oxy]propyl]-9H-purin-6-amine (with 2-hydroxy-dATP as substrate, at pH 7.5, temperature not specified in the publication); 0.0091 mM for N6-(2-methoxyethyl)-9H-purine-2,6-diamine (with 2-hydroxy-dATP as substrate, at pH 7.5, temperature not specified in the publication); 0.014 mM for (2Z)-2-methyl-4-[(9H-purin-6-yl)amino]but-2-en-1-ol (with 8-oxo-dGTP as substrate, at pH 7.5, temperature not specified in the publication); 0.02 mM for N-[(2H-1,3-benzodioxol-5-yl)methyl]-9H-purin-6-amine (with 8-oxo-dGTP as substrate, at pH 7.5, temperature not specified in the publication); 0.02 mM for N-[(furan-2-yl)methyl]-9H-purin-6-amine (with 8-oxo-dGTP as substrate, at pH 7.5, temperature not specified in the publication); 0.021 mM for N6-[2-(3,4-dimethoxyphenyl)ethyl]-9H-purine-2,6-diamine (with 8-oxo-dGTP as substrate, at pH 7.5, temperature not specified in the publication); 0.022 mM for (2Z)-2-methyl-4-[(9H-purin-6-yl)amino]but-2-en-1-ol (with 2-hydroxy-dATP as substrate, at pH 7.5, temperature not specified in the publication); 0.028 mM for N-[(2H-1,3-benzodioxol-5-yl)methyl]-9H-purin-6-amine (with 2-hydroxy-dATP as substrate, at pH 7.5, temperature not specified in the publication); 0.029 mM for N-[(furan-2-yl)methyl]-9H-purin-6-amine (with 2-hydroxy-dATP as substrate, at pH 7.5, temperature not specified in the publication); 1 mM for N-[(furan-2-yl)methyl]-9-methyl-9H-purin-6-amine (IC50 above 1.0 mM, with 8-oxo-dGTP as substrate, at pH 7.5, temperature not specified in the publication)
Function: physiological function (the enzyme prevents the incorporation of oxidized nucleotides such as 2-hydroxy-ATP and 8-oxo-dGTP during DNA replication by hydrolysing them into their corresponding monophosphates)
Names used: MTH1

Waz, S.; Nakamura, T.; Hirata, K.; Koga-Ogawa, Y.; Chirifu, M.; Arimori, T.; Tamada, T.; Ikemizu, S.; Nakabeppu, Y.; Yamagata, Y. Structural and kinetic studies of the human Nudix hydrolase MTH1 reveal the mechanism for its broad substrate specificity (2017), J. Biol. Chem., 292, 2785-2794 .
Organisms: Homo sapiens
Natural substrates and products: 2-oxo-dATP + H2O -> 2-oxo-dAMP + diphosphate; 8-oxo-dATP + H2O -> 8-oxo-dAMP + diphosphate; 8-oxo-dGTP + H2O -> 8-oxo-dGMP + diphosphate
Inhibitors (-): 6-(2,3-dichlorophenyl)-N4-methylpyrimidine-2,4-diamine (i.e. TH287); N4-cyclopropyl-6-(2,3-dichlorophenyl)pyrimidine-2,4-diamine (i.e. TH588)
KM: 0.0052 mM for 2-oxo-dATP (wild type enzyme, at pH 7.5 and 22°C); 0.006 mM for 2-oxo-dATP (mutant enzyme D120N, at pH 7.5 and 22°C); 0.0084 mM for 8-oxo-dGTP (wild type enzyme, at pH 7.5 and 22°C); 0.0318 mM for 2-oxo-dATP (mutant enzyme D120A, at pH 7.5 and 22°C); 0.0412 mM for 8-oxo-dGTP (mutant enzyme D120N, at pH 7.5 and 22°C); 0.0444 mM for 8-oxo-dGTP (mutant enzyme D120A, at pH 7.5 and 22°C)
kcat: 4.6 s-1 for 8-oxo-dGTP (mutant enzyme D120N, at pH 7.5 and 22°C); 9.7 s-1 for 8-oxo-dGTP (mutant enzyme D120A, at pH 7.5 and 22°C); 20.7 s-1 for 8-oxo-dGTP (wild type enzyme, at pH 7.5 and 22°C); 21.1 s-1 for 2-oxo-dATP (wild type enzyme, at pH 7.5 and 22°C); 21.1 s-1 for 2-oxo-dATP (mutant enzyme D120N, at pH 7.5 and 22°C); 34.4 s-1 for 2-oxo-dATP (mutant enzyme D120A, at pH 7.5 and 22°C)
kcat/KM: 0.1 mM-1 s-1 for 8-oxo-dGTP (mutant enzyme D120N, at pH 7.5 and 22°C); 0.2 mM-1 s-1 for 8-oxo-dGTP (mutant enzyme D120A, at pH 7.5 and 22°C); 1.1 mM-1 s-1 for 2-oxo-dATP (mutant enzyme D120A, at pH 7.5 and 22°C); 2.5 mM-1 s-1 for 8-oxo-dGTP (wild type enzyme, at pH 7.5 and 22°C); 3.5 mM-1 s-1 for 2-oxo-dATP (mutant enzyme D120N, at pH 7.5 and 22°C); 4.1 mM-1 s-1 for 2-oxo-dATP (wild type enzyme, at pH 7.5 and 22°C)
Variants: D120A (the mutant shows 8% of wild type activity); D120N (the mutant shows 4% of wild type activity)
Crystal structure: in complex with 8-oxo-dGTPor 2-oxo-dATP, using 1.0 M sodium citrate, 0.1 M Tris-HCl, pH 7.0, and 0.2 M NaCl, or 1.0 M sodium citrate, 0.1 M cacodylate-HCl, pH 6.5, and 0.2 M NaCl
Names used: MTH1; NUDT1

Kimura, Y.; Kajimoto, S.; Yamamoto, Y.; Tanaka, N. Enzymatic characteristics of Nudix hydrolase 2 (Nud2), an 8-oxo-dGTP hydrolase from Myxococcus xanthus (2020), J. Gen. Appl. Microbiol., 66, 46-50 .
Organisms: Myxococcus xanthus
Substrates and products: 2-hydroxy-dATP + H2O -> 2-hydroxy-dAMP + diphosphate; 8-oxo-dATP + H2O -> 8-oxo-dAMP + diphosphate; 8-oxo-dGDP + H2O -> 8-oxo-dGMP + phosphate; 8-oxo-dGTP + H2O -> 8-oxo-dGMP + diphosphate (highest specific activity toward 8-oxo-dGTP); ADP + H2O -> AMP + phosphate; Ap4A + H2O -> AMP + ?; ATP + H2O -> AMP + diphosphate; dADP + H2O -> dAMP + phosphate; dATP + H2O -> dAMP + diphosphate; dGDP + H2O -> dGMP + phosphate; dGTP + H2O -> dGMP + diphosphate; GDP + H2O -> GMP + phosphate; GTP + H2O -> GMP + diphosphate
Metals and ions: Co2+ (Co2+ (5 mM) stimulates most enzyme hydrolase activities, with the exception of 8-oxo-dATP and Ap4A); Mg2+ (5 mm Mg2+ is not effective in stimulating enzyme-mediated 8-oxo-dATP, ATP, and Ap4A hydrolysis, however, 5 mM Mg2+ is the most effective in hydrolysing dADP and dGDP); Mn2+ (most effective cofactor. The optimal concentrations of Mn2+ for enzyme activity toward 8-oxo-dGTP and dGTP are 0.25 mM and 0.75 mM, respectively)
KM: 0.025 mM for 2-hydroxy-dATP (in the presence of 1 mM Mn2+, at pH 8.0 and 37°C); 0.027 mM for 8-oxo-dGTP (in the presence of 0.25 mM Mn2+, at pH 8.0 and 37°C); 0.027 mM for 8-oxo-dGDP (in the presence of 1 mM Mn2+, at pH 8.0 and 37°C); 0.03 mM for 8-oxo-dATP (in the presence of 1 mM Mn2+, at pH 8.0 and 37°C); 0.046 mM for dGTP (in the presence of 1 mM Mn2+, at pH 8.0 and 37°C); 0.134 mM for dGDP (in the presence of 5 mM Mg2+, at pH 8.0 and 37°C); 0.298 mM for dATP (in the presence of 5 mM Mn2+, at pH 8.0 and 37°C); 0.319 mM for GDP (in the presence of 5 mM Mn2+, at pH 8.0 and 37°C); 0.385 mM for Ap4A (in the presence of 5 mM Mn2+, at pH 8.0 and 37°C); 0.447 mM for dADP (in the presence of 5 mM Mg2+, at pH 8.0 and 37°C); 0.455 mM for ATP (in the presence of 5 mM Mn2+, at pH 8.0 and 37°C); 0.598 mM for GTP (in the presence of 5 mM Mn2+, at pH 8.0 and 37°C); 1.173 mM for ADP (in the presence of 5 mM Mn2+, at pH 8.0 and 37°C)
kcat: 0.097 s-1 for 2-hydroxy-dATP (in the presence of 1 mM Mn2+, at pH 8.0 and 37°C); 0.102 s-1 for ADP (in the presence of 5 mM Mn2+, at pH 8.0 and 37°C); 0.103 s-1 for 8-oxo-dATP (in the presence of 1 mM Mn2+, at pH 8.0 and 37°C); 0.103 s-1 for Ap4A (in the presence of 5 mM Mn2+, at pH 8.0 and 37°C); 0.128 s-1 for dGDP (in the presence of 5 mM Mg2+, at pH 8.0 and 37°C); 0.143 s-1 for dADP (in the presence of 5 mM Mg2+, at pH 8.0 and 37°C); 0.15 s-1 for dATP (in the presence of 5 mM Mn2+, at pH 8.0 and 37°C); 0.158 s-1 for ATP (in the presence of 5 mM Mn2+, at pH 8.0 and 37°C); 0.187 s-1 for GDP (in the presence of 5 mM Mn2+, at pH 8.0 and 37°C); 0.273 s-1 for 8-oxo-dGDP (in the presence of 1 mM Mn2+, at pH 8.0 and 37°C); 0.308 s-1 for dGTP (in the presence of 1 mM Mn2+, at pH 8.0 and 37°C); 0.338 s-1 for GTP (in the presence of 5 mM Mn2+, at pH 8.0 and 37°C); 1.13 s-1 for 8-oxo-dGTP (in the presence of 0.25 mM Mn2+, at pH 8.0 and 37°C)
kcat/KM: 0.09 mM-1 s-1 for ADP (in the presence of 5 mM Mn2+, at pH 8.0 and 37°C); 0.27 mM-1 s-1 for Ap4A (in the presence of 5 mM Mn2+, at pH 8.0 and 37°C); 0.6 mM-1 s-1 for GTP (in the presence of 5 mM Mn2+, at pH 8.0 and 37°C); 0.95 mM-1 s-1 for dGDP (in the presence of 5 mM Mg2+, at pH 8.0 and 37°C); 3.2 mM-1 s-1 for dADP (in the presence of 5 mM Mg2+, at pH 8.0 and 37°C); 3.5 mM-1 s-1 for 8-oxo-dATP (in the presence of 1 mM Mn2+, at pH 8.0 and 37°C); 3.5 mM-1 s-1 for ATP (in the presence of 5 mM Mn2+, at pH 8.0 and 37°C); 3.8 mM-1 s-1 for 2-hydroxy-dATP (in the presence of 1 mM Mn2+, at pH 8.0 and 37°C); 5 mM-1 s-1 for dATP (in the presence of 5 mM Mn2+, at pH 8.0 and 37°C); 5.8 mM-1 s-1 for GDP (in the presence of 5 mM Mn2+, at pH 8.0 and 37°C); 6.7 mM-1 s-1 for dGTP (in the presence of 1 mM Mn2+, at pH 8.0 and 37°C); 10.2 mM-1 s-1 for 8-oxo-dGDP (in the presence of 1 mM Mn2+, at pH 8.0 and 37°C); 41.7 mM-1 s-1 for 8-oxo-dGTP (in the presence of 0.25 mM Mn2+, at pH 8.0 and 37°C)
Variants: A84G (the mutant shows about 70% of wild type activity); A84G/G90E (the mutant shows about 110% of wild type activity); G90E (the mutant shows about 130% of wild type activity)
Names used: 8-oxo-dGTP hydrolase; Nud2; Nudix hydrolase 2

Nissink, J.W.; Bista, M.; Breed, J.; Carter, N.; Embrey, K.; Read, J.; Winter-Holt, J.J. MTH1 substrate recognition - an example of specific promiscuity (2016), PLoS ONE, 11, e0151154 .
Organisms: Homo sapiens
Protein: NUDT1 (P36639)
Substrates and products: 2-hydroxy-dATP + H2O -> 2-hydroxy-dAMP + diphosphate; 2-hydroxy-rATP + H2O -> 2-hydroxy-rAMP + diphosphate; 8-oxo-dATP + H2O -> 8-oxo-dAMP + diphosphate; 8-oxo-dGTP + H2O -> 8-oxo-dGMP + diphosphate; 8-oxo-rATP + H2O -> 8-oxo-rAMP + diphosphate; 8-oxo-rGTP + H2O -> 8-oxo-rGMP + diphosphate; dGTP + H2O -> dGMP + diphosphate
Inhibitors (-): 2-(dimethylamino)-9-methyl-1,9-dihydro-6H-purin-6-one; 2-amino-9-methyl-1,9-dihydro-6H-purin-6-one; 2-amino-9-methyl-7,9-dihydro-1H-purine-6,8-dione; 3-[(2-amino-6-methylpyrimidin-4-yl)oxy]propan-1-ol; 6-(methylamino)pyrimidine-2,4(1H,3H)-dione; 9-methyl-2-(methylamino)-1,9-dihydro-6H-purin-6-one; N-(1-methyl-1H-benzimidazol-5-yl)acetamide
IC50: 0.0015 mM for 6-(methylamino)pyrimidine-2,4(1H,3H)-dione (pH and temperature not specified in the publication); 0.0045 mM for 3-[(2-amino-6-methylpyrimidin-4-yl)oxy]propan-1-ol (pH and temperature not specified in the publication); 0.059 mM for 9-methyl-2-(methylamino)-1,9-dihydro-6H-purin-6-one (pH and temperature not specified in the publication); 0.08 mM for N-(1-methyl-1H-benzimidazol-5-yl)acetamide (IC50 above 0.01 mM, pH and temperature not specified in the publication); 0.1 mM for 2-(dimethylamino)-9-methyl-1,9-dihydro-6H-purin-6-one (IC50 above 0.1 mM, pH and temperature not specified in the publication); 0.1 mM for 2-amino-9-methyl-1,9-dihydro-6H-purin-6-one (IC50 above 0.1 mM, pH and temperature not specified in the publication); 0.1 mM for 2-amino-9-methyl-7,9-dihydro-1H-purine-6,8-dione (IC50 above 0.1 mM, pH and temperature not specified in the publication)
KM: 0.0076 mM for 8-oxo-dATP (at pH 7.4, temperature not specified in the publication); 0.0113 mM for 8-oxo-dGTP (at pH 7.4, temperature not specified in the publication); 0.0134 mM for 2-hydroxy-rATP (at pH 7.4, temperature not specified in the publication); 0.014 mM for 2-hydroxy-dATP (at pH 7.4, temperature not specified in the publication); 0.082 mM for 8-oxo-rGTP (at pH 7.4, temperature not specified in the publication); 0.24 mM for 8-oxo-rATP (at pH 7.4, temperature not specified in the publication); 0.42 mM for dGTP (at pH 7.4, temperature not specified in the publication)
Crystal structure: enzyme in complex with substrates, hanging drop vapor diffusion method, using 25% (w/v) PEG3350 as precipitant
Cloning: expressed in Escherichia coli Gold BL21(DE3) cells
Purification: Ni-NTA resin column chromatography and S75 gel filtration
Names used: MTH1; NUDT1